Heterotrimeric GPCR signaling pathway (through G alpha q, PLC beta and ERK cascade) ( GPCR signaling (G alpha q) ) (part 8 of 14)
Source: INOH, through Pathway Commons. Organism: Homo sapiens.
The pairs below are inferred automatically from reactions and complexes. Any citations are for those, not for the pair itself. Where INOH names a whole class, such as kinases, every member is listed, tested or not.

Relations between its molecules:
Found in complexes with one another: FGF5, FZD3 [PMID 14734786].
Found in complexes with one another: FGF6, FZD3 [PMID 14734786].
Found in complexes with one another: FGF7, FZD3 [PMID 14734786].
Found in complexes with one another: FGF8, FZD3 [PMID 14734786].
Found in complexes with one another: FGF9, FZD3 [PMID 14734786].
Found in complexes with one another: FSHB, FZD3 [PMID 14734786].
Found in complexes with one another: FZD3, GAL [PMID 14734786].
Found in complexes with one another: FZD3, GAST [PMID 14734786].
Found in complexes with one another: FZD3, GCG [PMID 14734786].
Found in complexes with one another: FZD3, GDF10 [PMID 14734786].
Found in complexes with one another: FZD3, GDF11 [PMID 14734786].
Found in complexes with one another: FZD3, GDF2 [PMID 14734786].
Found in complexes with one another: FZD3, GDF3 [PMID 14734786].
Found in complexes with one another: FZD3, GDF5 [PMID 14734786].
Found in complexes with one another: FZD3, GDF6 [PMID 14734786].
Found in complexes with one another: FZD3, GDF7 [PMID 14734786].
Found in complexes with one another: FZD3, GDF9 [PMID 14734786].
Found in complexes with one another: FZD3, GDNF [PMID 14734786].
Found in complexes with one another: FZD3, GH1 [PMID 14734786].
Found in complexes with one another: FZD3, GHRH [PMID 14734786].
Found in complexes with one another: FZD3, GIP [PMID 14734786].
Found in complexes with one another: FZD3, GNRH1 [PMID 14734786].
Found in complexes with one another: FZD3, GRP [PMID 14734786].
Found in complexes with one another: FZD3, HBEGF [PMID 14734786].
Found in complexes with one another: FZD3, HGF [PMID 14734786].
Found in complexes with one another: FZD3, IFNA1 [PMID 14734786].
Found in complexes with one another: FZD3, IFNA10 [PMID 14734786].
Found in complexes with one another: FZD3, IFNA13 [PMID 14734786].
Found in complexes with one another: FZD3, IFNA14 [PMID 14734786].
Found in complexes with one another: FZD3, IFNA16 [PMID 14734786].
Found in complexes with one another: FZD3, IFNA17 [PMID 14734786].
Found in complexes with one another: FZD3, IFNA2 [PMID 14734786].
Found in complexes with one another: FZD3, IFNA21 [PMID 14734786].
Found in complexes with one another: FZD3, IFNA4 [PMID 14734786].
Found in complexes with one another: FZD3, IFNA5 [PMID 14734786].
Found in complexes with one another: FZD3, IFNA6 [PMID 14734786].
Found in complexes with one another: FZD3, IFNA7 [PMID 14734786].
Found in complexes with one another: FZD3, IFNA8 [PMID 14734786].
Found in complexes with one another: FZD3, IFNB1 [PMID 14734786].
Found in complexes with one another: FZD3, IFNG [PMID 14734786].
Found in complexes with one another: FZD3, IFNW1 [PMID 14734786].
Found in complexes with one another: FZD3, IGF1 [PMID 14734786].
Found in complexes with one another: FZD3, IGF2 [PMID 14734786].
Found in complexes with one another: FZD3, IHH [PMID 14734786].
Found in complexes with one another: FZD3, IL10 [PMID 14734786].
Found in complexes with one another: FZD3, IL11 [PMID 14734786].
Found in complexes with one another: FZD3, IL12A [PMID 14734786].
Found in complexes with one another: FZD3, IL12B [PMID 14734786].
Found in complexes with one another: FZD3, IL13 [PMID 14734786].
Found in complexes with one another: FZD3, IL15 [PMID 14734786].
Found in complexes with one another: FZD3, IL16 [PMID 14734786].
Found in complexes with one another: FZD3, IL17A [PMID 14734786].
Found in complexes with one another: FZD3, IL18 [PMID 14734786].
Found in complexes with one another: FZD3, IL1A [PMID 14734786].
Found in complexes with one another: FZD3, IL1B [PMID 14734786].
Found in complexes with one another: FZD3, IL3 [PMID 14734786].
Found in complexes with one another: FZD3, IL4 [PMID 14734786].
Found in complexes with one another: FZD3, IL5 [PMID 14734786].
Found in complexes with one another: FZD3, IL6 [PMID 14734786].
Found in complexes with one another: FZD3, IL7 [PMID 14734786].
Found in complexes with one another: FZD3, IL9 [PMID 14734786].
Found in complexes with one another: FZD3, INHA [PMID 14734786].
Found in complexes with one another: FZD3, INHBA [PMID 14734786].
Found in complexes with one another: FZD3, INHBB [PMID 14734786].
Found in complexes with one another: FZD3, INHBC [PMID 14734786].
Found in complexes with one another: FZD3, INHBE [PMID 14734786].
Found in complexes with one another: FZD3, INS [PMID 14734786].
Found in complexes with one another: FZD3, JAG1 [PMID 14734786].
Found in complexes with one another: FZD3, JAG2 [PMID 14734786].
Found in complexes with one another: FZD3, KITLG [PMID 14734786].
Found in complexes with one another: FZD3, KNG1 [PMID 14734786].
Found in complexes with one another: FZD3, LEP [PMID 14734786].
Found in complexes with one another: FZD3, LHB [PMID 14734786].
Found in complexes with one another: FZD3, LIF [PMID 14734786].
Found in complexes with one another: FZD3, LTA [PMID 14734786].
Found in complexes with one another: FZD3, MLN [PMID 14734786].
Found in complexes with one another: FZD3, MSTN [PMID 14734786].
Found in complexes with one another: FZD3, NDP [PMID 14734786].
Found in complexes with one another: FZD3, NGF [PMID 14734786].
Found in complexes with one another: FZD3, NODAL [PMID 14734786].
Found in complexes with one another: FZD3, NPPA [PMID 14734786].
Found in complexes with one another: FZD3, NPY [PMID 14734786].
Found in complexes with one another: FZD3, NRG1 [PMID 14734786].
Found in complexes with one another: FZD3, NRG2 [PMID 14734786].
Found in complexes with one another: FZD3, NRG3 [PMID 14734786].
Found in complexes with one another: FZD3, NRG4 [PMID 14734786].
Found in complexes with one another: FZD3, NTF3 [PMID 14734786].
Found in complexes with one another: FZD3, NTF4 [PMID 14734786].
Found in complexes with one another: FZD3, OXT [PMID 14734786].
Found in complexes with one another: FZD3, PDGFA [PMID 14734786].
Found in complexes with one another: FZD3, PDGFB [PMID 14734786].
Found in complexes with one another: FZD3, POMC [PMID 14734786].
Found in complexes with one another: FZD3, PPY [PMID 14734786].
Found in complexes with one another: FZD3, PRL [PMID 14734786].
Found in complexes with one another: FZD3, PRLH [PMID 14734786].
Found in complexes with one another: FZD3, PYY [PMID 14734786].
Found in complexes with one another: FZD3, SCT [PMID 14734786].
Found in complexes with one another: FZD3, SHH [PMID 14734786].
Found in complexes with one another: FZD3, SST [PMID 14734786].
Found in complexes with one another: FZD3, TAC1 [PMID 14734786].
Found in complexes with one another: FZD3, TAC3 [PMID 14734786].
Found in complexes with one another: FZD3, TGFA [PMID 14734786].
Found in complexes with one another: FZD3, TGFB1 [PMID 14734786].
Found in complexes with one another: FZD3, TGFB2 [PMID 14734786].
Found in complexes with one another: FZD3, TGFB3 [PMID 14734786].
Found in complexes with one another: FZD3, THPO [PMID 14734786].
Found in complexes with one another: FZD3, TNF [PMID 14734786].
Found in complexes with one another: FZD3, TNFSF10 [PMID 14734786].
Found in complexes with one another: FZD3, TRH [PMID 14734786].
Found in complexes with one another: FZD3, TSHB [PMID 14734786].
Found in complexes with one another: FZD3, TXLNA [PMID 14734786].
Found in complexes with one another: FZD3, VEGFA [PMID 14734786].
Found in complexes with one another: FZD3, VEGFB [PMID 14734786].
Found in complexes with one another: FZD3, VEGFC [PMID 14734786].
Found in complexes with one another: FZD3, VEGFD [PMID 14734786].
Found in complexes with one another: FZD3, VIP [PMID 14734786].
Found in complexes with one another: FZD3, WNT1 [PMID 14734786].
Found in complexes with one another: FZD3, WNT10A [PMID 14734786].
Found in complexes with one another: FZD3, WNT10B [PMID 14734786].
Found in complexes with one another: FZD3, WNT11 [PMID 14734786].
Found in complexes with one another: FZD3, WNT16 [PMID 14734786].
Found in complexes with one another: FZD3, WNT2 [PMID 14734786].
Found in complexes with one another: FZD3, WNT2B [PMID 14734786].
Found in complexes with one another: FZD3, WNT3 [PMID 14734786].
Found in complexes with one another: FZD3, WNT3A [PMID 14734786].
Found in complexes with one another: FZD3, WNT4 [PMID 14734786].
Found in complexes with one another: FZD3, WNT5A [PMID 14734786].
Found in complexes with one another: FZD3, WNT5B [PMID 14734786].
Found in complexes with one another: FZD3, WNT6 [PMID 14734786].
Found in complexes with one another: FZD3, WNT7A [PMID 14734786].
Found in complexes with one another: FZD3, WNT7B [PMID 14734786].
Found in complexes with one another: FZD3, WNT8A [PMID 14734786].
Found in complexes with one another: FZD3, WNT8B [PMID 14734786].
Found in complexes with one another: FZD3, WNT9A [PMID 14734786].
Found in complexes with one another: FZD3, WNT9B [PMID 14734786].
Found in complexes with one another: FZD4, GNAQ, GNB3, GNGT2 [PMID 14734786].
Found in complexes with one another: FZD4, GNB5 [PMID 14734786].
Found in complexes with one another: AGT, FZD4 [PMID 14734786].
Found in complexes with one another: AREG, FZD4 [PMID 14734786].
Found in complexes with one another: AVP, FZD4 [PMID 14734786].
Found in complexes with one another: BDNF, FZD4 [PMID 14734786].
Found in complexes with one another: BMP10, FZD4 [PMID 14734786].
Found in complexes with one another: BMP15, FZD4 [PMID 14734786].
Found in complexes with one another: BMP2, FZD4 [PMID 14734786].
Found in complexes with one another: BMP3, FZD4 [PMID 14734786].
Found in complexes with one another: BMP4, FZD4 [PMID 14734786].
Found in complexes with one another: BMP5, FZD4 [PMID 14734786].
Found in complexes with one another: BMP6, FZD4 [PMID 14734786].
Found in complexes with one another: BMP7, FZD4 [PMID 14734786].
Found in complexes with one another: BMP8B, FZD4 [PMID 14734786].
Found in complexes with one another: BTC, FZD4 [PMID 14734786].
Found in complexes with one another: CALCA, FZD4 [PMID 14734786].
Found in complexes with one another: CALCB, FZD4 [PMID 14734786].
Found in complexes with one another: CCK, FZD4 [PMID 14734786].
Found in complexes with one another: CD40LG, FZD4 [PMID 14734786].
Found in complexes with one another: CD80, FZD4 [PMID 14734786].
Found in complexes with one another: CD86, FZD4 [PMID 14734786].
Found in complexes with one another: CGA, FZD4 [PMID 14734786].
Found in complexes with one another: CRH, FZD4 [PMID 14734786].
Found in complexes with one another: CSF2, FZD4 [PMID 14734786].
Found in complexes with one another: CSF3, FZD4 [PMID 14734786].
Found in complexes with one another: CXCL8, FZD4 [PMID 14734786].
Found in complexes with one another: DBI, FZD4 [PMID 14734786].
Found in complexes with one another: DHH, FZD4 [PMID 14734786].
Found in complexes with one another: DLL1, FZD4 [PMID 14734786].
Found in complexes with one another: DLL3, FZD4 [PMID 14734786].
Found in complexes with one another: DLL4, FZD4 [PMID 14734786].
Found in complexes with one another: EDN1, FZD4 [PMID 14734786].
Found in complexes with one another: EDN2, FZD4 [PMID 14734786].
Found in complexes with one another: EDN3, FZD4 [PMID 14734786].
Found in complexes with one another: EGF, FZD4 [PMID 14734786].
Found in complexes with one another: EPO, FZD4 [PMID 14734786].
Found in complexes with one another: EREG, FZD4 [PMID 14734786].
Found in complexes with one another: FASLG, FZD4 [PMID 14734786].
Found in complexes with one another: FGF1, FZD4 [PMID 14734786].
Found in complexes with one another: FGF10, FZD4 [PMID 14734786].
Found in complexes with one another: FGF11, FZD4 [PMID 14734786].
Found in complexes with one another: FGF13, FZD4 [PMID 14734786].
Found in complexes with one another: FGF14, FZD4 [PMID 14734786].
Found in complexes with one another: FGF16, FZD4 [PMID 14734786].
Found in complexes with one another: FGF17, FZD4 [PMID 14734786].
Found in complexes with one another: FGF18, FZD4 [PMID 14734786].
Found in complexes with one another: FGF19, FZD4 [PMID 14734786].
Found in complexes with one another: FGF2, FZD4 [PMID 14734786].
Found in complexes with one another: FGF20, FZD4 [PMID 14734786].
Found in complexes with one another: FGF21, FZD4 [PMID 14734786].
Found in complexes with one another: FGF22, FZD4 [PMID 14734786].
Found in complexes with one another: FGF23, FZD4 [PMID 14734786].
Found in complexes with one another: FGF3, FZD4 [PMID 14734786].
Found in complexes with one another: FGF4, FZD4 [PMID 14734786].
Found in complexes with one another: FGF5, FZD4 [PMID 14734786].
Found in complexes with one another: FGF6, FZD4 [PMID 14734786].
Found in complexes with one another: FGF7, FZD4 [PMID 14734786].
Found in complexes with one another: FGF8, FZD4 [PMID 14734786].
Found in complexes with one another: FGF9, FZD4 [PMID 14734786].
Found in complexes with one another: FSHB, FZD4 [PMID 14734786].
Found in complexes with one another: FZD4, GAL [PMID 14734786].
Found in complexes with one another: FZD4, GAST [PMID 14734786].
Found in complexes with one another: FZD4, GCG [PMID 14734786].
Found in complexes with one another: FZD4, GDF10 [PMID 14734786].
Found in complexes with one another: FZD4, GDF11 [PMID 14734786].
Found in complexes with one another: FZD4, GDF2 [PMID 14734786].
Found in complexes with one another: FZD4, GDF3 [PMID 14734786].
Found in complexes with one another: FZD4, GDF5 [PMID 14734786].
Found in complexes with one another: FZD4, GDF6 [PMID 14734786].
Found in complexes with one another: FZD4, GDF7 [PMID 14734786].
Found in complexes with one another: FZD4, GDF9 [PMID 14734786].
Found in complexes with one another: FZD4, GDNF [PMID 14734786].
Found in complexes with one another: FZD4, GH1 [PMID 14734786].
Found in complexes with one another: FZD4, GHRH [PMID 14734786].
Found in complexes with one another: FZD4, GIP [PMID 14734786].
Found in complexes with one another: FZD4, GNRH1 [PMID 14734786].
Found in complexes with one another: FZD4, GRP [PMID 14734786].
Found in complexes with one another: FZD4, HBEGF [PMID 14734786].
Found in complexes with one another: FZD4, HGF [PMID 14734786].
Found in complexes with one another: FZD4, IFNA1 [PMID 14734786].
Found in complexes with one another: FZD4, IFNA10 [PMID 14734786].
Found in complexes with one another: FZD4, IFNA13 [PMID 14734786].
Found in complexes with one another: FZD4, IFNA14 [PMID 14734786].
Found in complexes with one another: FZD4, IFNA16 [PMID 14734786].
Found in complexes with one another: FZD4, IFNA17 [PMID 14734786].
Found in complexes with one another: FZD4, IFNA2 [PMID 14734786].
Found in complexes with one another: FZD4, IFNA21 [PMID 14734786].
Found in complexes with one another: FZD4, IFNA4 [PMID 14734786].
Found in complexes with one another: FZD4, IFNA5 [PMID 14734786].
Found in complexes with one another: FZD4, IFNA6 [PMID 14734786].
Found in complexes with one another: FZD4, IFNA7 [PMID 14734786].
Found in complexes with one another: FZD4, IFNA8 [PMID 14734786].
Found in complexes with one another: FZD4, IFNB1 [PMID 14734786].
Found in complexes with one another: FZD4, IFNG [PMID 14734786].
Found in complexes with one another: FZD4, IFNW1 [PMID 14734786].
Found in complexes with one another: FZD4, IGF1 [PMID 14734786].
Found in complexes with one another: FZD4, IGF2 [PMID 14734786].
Found in complexes with one another: FZD4, IHH [PMID 14734786].
Found in complexes with one another: FZD4, IL10 [PMID 14734786].
Found in complexes with one another: FZD4, IL11 [PMID 14734786].
Found in complexes with one another: FZD4, IL12A [PMID 14734786].
Found in complexes with one another: FZD4, IL12B [PMID 14734786].
Found in complexes with one another: FZD4, IL13 [PMID 14734786].
Found in complexes with one another: FZD4, IL15 [PMID 14734786].
Found in complexes with one another: FZD4, IL16 [PMID 14734786].
Found in complexes with one another: FZD4, IL17A [PMID 14734786].
Found in complexes with one another: FZD4, IL18 [PMID 14734786].
Found in complexes with one another: FZD4, IL1A [PMID 14734786].
Found in complexes with one another: FZD4, IL1B [PMID 14734786].
Found in complexes with one another: FZD4, IL3 [PMID 14734786].
Found in complexes with one another: FZD4, IL4 [PMID 14734786].
Found in complexes with one another: FZD4, IL5 [PMID 14734786].
Found in complexes with one another: FZD4, IL6 [PMID 14734786].
Found in complexes with one another: FZD4, IL7 [PMID 14734786].
Found in complexes with one another: FZD4, IL9 [PMID 14734786].
Found in complexes with one another: FZD4, INHA [PMID 14734786].
Found in complexes with one another: FZD4, INHBA [PMID 14734786].
Found in complexes with one another: FZD4, INHBB [PMID 14734786].
Found in complexes with one another: FZD4, INHBC [PMID 14734786].
Found in complexes with one another: FZD4, INHBE [PMID 14734786].
Found in complexes with one another: FZD4, INS [PMID 14734786].
Found in complexes with one another: FZD4, JAG1 [PMID 14734786].
Found in complexes with one another: FZD4, JAG2 [PMID 14734786].
Found in complexes with one another: FZD4, KITLG [PMID 14734786].
Found in complexes with one another: FZD4, KNG1 [PMID 14734786].
Found in complexes with one another: FZD4, LEP [PMID 14734786].
Found in complexes with one another: FZD4, LHB [PMID 14734786].
Found in complexes with one another: FZD4, LIF [PMID 14734786].
Found in complexes with one another: FZD4, LTA [PMID 14734786].
Found in complexes with one another: FZD4, MLN [PMID 14734786].
Found in complexes with one another: FZD4, MSTN [PMID 14734786].
Found in complexes with one another: FZD4, NDP [PMID 14734786, 19837033].
Found in complexes with one another: FZD4, NGF [PMID 14734786].
Found in complexes with one another: FZD4, NODAL [PMID 14734786].
Found in complexes with one another: FZD4, NPPA [PMID 14734786].
Found in complexes with one another: FZD4, NPY [PMID 14734786].
Found in complexes with one another: FZD4, NRG1 [PMID 14734786].
Found in complexes with one another: FZD4, NRG2 [PMID 14734786].
Found in complexes with one another: FZD4, NRG3 [PMID 14734786].
Found in complexes with one another: FZD4, NRG4 [PMID 14734786].
Found in complexes with one another: FZD4, NTF3 [PMID 14734786].
Found in complexes with one another: FZD4, NTF4 [PMID 14734786].
Found in complexes with one another: FZD4, OXT [PMID 14734786].
Found in complexes with one another: FZD4, PDGFA [PMID 14734786].
Found in complexes with one another: FZD4, PDGFB [PMID 14734786].
Found in complexes with one another: FZD4, POMC [PMID 14734786].
Found in complexes with one another: FZD4, PPY [PMID 14734786].
Found in complexes with one another: FZD4, PRL [PMID 14734786].
Found in complexes with one another: FZD4, PRLH [PMID 14734786].
Found in complexes with one another: FZD4, PYY [PMID 14734786].
Found in complexes with one another: FZD4, SCT [PMID 14734786].
Found in complexes with one another: FZD4, SHH [PMID 14734786].
Found in complexes with one another: FZD4, SST [PMID 14734786].
Found in complexes with one another: FZD4, TAC1 [PMID 14734786].
Found in complexes with one another: FZD4, TAC3 [PMID 14734786].
Found in complexes with one another: FZD4, TGFA [PMID 14734786].
Found in complexes with one another: FZD4, TGFB1 [PMID 14734786].
Found in complexes with one another: FZD4, TGFB2 [PMID 14734786].
Found in complexes with one another: FZD4, TGFB3 [PMID 14734786].
Found in complexes with one another: FZD4, THPO [PMID 14734786].
Found in complexes with one another: FZD4, TNF [PMID 14734786].
Found in complexes with one another: FZD4, TNFSF10 [PMID 14734786].
Found in complexes with one another: FZD4, TRH [PMID 14734786].
Found in complexes with one another: FZD4, TSHB [PMID 14734786].
Found in complexes with one another: FZD4, TXLNA [PMID 14734786].
Found in complexes with one another: FZD4, VEGFA [PMID 14734786].
Found in complexes with one another: FZD4, VEGFB [PMID 14734786].
Found in complexes with one another: FZD4, VEGFC [PMID 14734786].
Found in complexes with one another: FZD4, VEGFD [PMID 14734786].
Found in complexes with one another: FZD4, VIP [PMID 14734786].
Found in complexes with one another: FZD4, WNT1 [PMID 14734786].
Found in complexes with one another: FZD4, WNT10A [PMID 14734786].
Found in complexes with one another: FZD4, WNT10B [PMID 14734786].
Found in complexes with one another: FZD4, WNT11 [PMID 14734786].
Found in complexes with one another: FZD4, WNT16 [PMID 14734786].
Found in complexes with one another: FZD4, WNT2 [PMID 14734786].
Found in complexes with one another: FZD4, WNT2B [PMID 14734786].
Found in complexes with one another: FZD4, WNT3 [PMID 14734786].
Found in complexes with one another: FZD4, WNT3A [PMID 14734786].
Found in complexes with one another: FZD4, WNT4 [PMID 14734786].
Found in complexes with one another: FZD4, WNT5A [PMID 14734786].
Found in complexes with one another: FZD4, WNT5B [PMID 14734786].
Found in complexes with one another: FZD4, WNT6 [PMID 14734786].
Found in complexes with one another: FZD4, WNT7A [PMID 14734786].
Found in complexes with one another: FZD4, WNT7B [PMID 14734786].
Found in complexes with one another: FZD4, WNT8A [PMID 14734786].
Found in complexes with one another: FZD4, WNT8B [PMID 14734786].
Found in complexes with one another: FZD4, WNT9A [PMID 14734786].
Found in complexes with one another: FZD4, WNT9B [PMID 14734786].
Found in complexes with one another: FZD5, GNAQ, GNB3, GNGT2 [PMID 14734786].
Found in complexes with one another: FZD5, GNB5 [PMID 14734786].
Found in complexes with one another: AGT, FZD5 [PMID 14734786].
Found in complexes with one another: AREG, FZD5 [PMID 14734786].
Found in complexes with one another: AVP, FZD5 [PMID 14734786].
Found in complexes with one another: BDNF, FZD5 [PMID 14734786].
Found in complexes with one another: BMP10, FZD5 [PMID 14734786].
Found in complexes with one another: BMP15, FZD5 [PMID 14734786].
Found in complexes with one another: BMP2, FZD5 [PMID 14734786].
Found in complexes with one another: BMP3, FZD5 [PMID 14734786].
Found in complexes with one another: BMP4, FZD5 [PMID 14734786].
Found in complexes with one another: BMP5, FZD5 [PMID 14734786].
Found in complexes with one another: BMP6, FZD5 [PMID 14734786].
Found in complexes with one another: BMP7, FZD5 [PMID 14734786].
Found in complexes with one another: BMP8B, FZD5 [PMID 14734786].
Found in complexes with one another: BTC, FZD5 [PMID 14734786].
Found in complexes with one another: CALCA, FZD5 [PMID 14734786].
Found in complexes with one another: CALCB, FZD5 [PMID 14734786].
Found in complexes with one another: CCK, FZD5 [PMID 14734786].
Found in complexes with one another: CD40LG, FZD5 [PMID 14734786].
Found in complexes with one another: CD80, FZD5 [PMID 14734786].
Found in complexes with one another: CD86, FZD5 [PMID 14734786].
Found in complexes with one another: CGA, FZD5 [PMID 14734786].
Found in complexes with one another: CRH, FZD5 [PMID 14734786].
Found in complexes with one another: CSF2, FZD5 [PMID 14734786].
Found in complexes with one another: CSF3, FZD5 [PMID 14734786].
Found in complexes with one another: CXCL8, FZD5 [PMID 14734786].
Found in complexes with one another: DBI, FZD5 [PMID 14734786].
Found in complexes with one another: DHH, FZD5 [PMID 14734786].
Found in complexes with one another: DLL1, FZD5 [PMID 14734786].
Found in complexes with one another: DLL3, FZD5 [PMID 14734786].
Found in complexes with one another: DLL4, FZD5 [PMID 14734786].
Found in complexes with one another: EDN1, FZD5 [PMID 14734786].
Found in complexes with one another: EDN2, FZD5 [PMID 14734786].
Found in complexes with one another: EDN3, FZD5 [PMID 14734786].
Found in complexes with one another: EGF, FZD5 [PMID 14734786].
Found in complexes with one another: EPO, FZD5 [PMID 14734786].
Found in complexes with one another: EREG, FZD5 [PMID 14734786].
Found in complexes with one another: FASLG, FZD5 [PMID 14734786].
Found in complexes with one another: FGF1, FZD5 [PMID 14734786].
Found in complexes with one another: FGF10, FZD5 [PMID 14734786].
Found in complexes with one another: FGF11, FZD5 [PMID 14734786].
Found in complexes with one another: FGF13, FZD5 [PMID 14734786].
Found in complexes with one another: FGF14, FZD5 [PMID 14734786].
Found in complexes with one another: FGF16, FZD5 [PMID 14734786].
Found in complexes with one another: FGF17, FZD5 [PMID 14734786].
Found in complexes with one another: FGF18, FZD5 [PMID 14734786].
Found in complexes with one another: FGF19, FZD5 [PMID 14734786].
Found in complexes with one another: FGF2, FZD5 [PMID 14734786].
Found in complexes with one another: FGF20, FZD5 [PMID 14734786].
Found in complexes with one another: FGF21, FZD5 [PMID 14734786].
Found in complexes with one another: FGF22, FZD5 [PMID 14734786].
Found in complexes with one another: FGF23, FZD5 [PMID 14734786].
Found in complexes with one another: FGF3, FZD5 [PMID 14734786].
Found in complexes with one another: FGF4, FZD5 [PMID 14734786].
Found in complexes with one another: FGF5, FZD5 [PMID 14734786].
Found in complexes with one another: FGF6, FZD5 [PMID 14734786].
Found in complexes with one another: FGF7, FZD5 [PMID 14734786].
Found in complexes with one another: FGF8, FZD5 [PMID 14734786].
Found in complexes with one another: FGF9, FZD5 [PMID 14734786].
Found in complexes with one another: FSHB, FZD5 [PMID 14734786].
Found in complexes with one another: FZD5, GAL [PMID 14734786].
Found in complexes with one another: FZD5, GAST [PMID 14734786].
Found in complexes with one another: FZD5, GCG [PMID 14734786].
Found in complexes with one another: FZD5, GDF10 [PMID 14734786].
Found in complexes with one another: FZD5, GDF11 [PMID 14734786].
Found in complexes with one another: FZD5, GDF2 [PMID 14734786].
Found in complexes with one another: FZD5, GDF3 [PMID 14734786].
Found in complexes with one another: FZD5, GDF5 [PMID 14734786].
Found in complexes with one another: FZD5, GDF6 [PMID 14734786].
Found in complexes with one another: FZD5, GDF7 [PMID 14734786].
Found in complexes with one another: FZD5, GDF9 [PMID 14734786].
Found in complexes with one another: FZD5, GDNF [PMID 14734786].
Found in complexes with one another: FZD5, GH1 [PMID 14734786].
Found in complexes with one another: FZD5, GHRH [PMID 14734786].
Found in complexes with one another: FZD5, GIP [PMID 14734786].
Found in complexes with one another: FZD5, GNRH1 [PMID 14734786].
Found in complexes with one another: FZD5, GRP [PMID 14734786].
Found in complexes with one another: FZD5, HBEGF [PMID 14734786].
Found in complexes with one another: FZD5, HGF [PMID 14734786].
Found in complexes with one another: FZD5, IFNA1 [PMID 14734786].
Found in complexes with one another: FZD5, IFNA10 [PMID 14734786].
Found in complexes with one another: FZD5, IFNA13 [PMID 14734786].
Found in complexes with one another: FZD5, IFNA14 [PMID 14734786].
Found in complexes with one another: FZD5, IFNA16 [PMID 14734786].
Found in complexes with one another: FZD5, IFNA17 [PMID 14734786].
Found in complexes with one another: FZD5, IFNA2 [PMID 14734786].
Found in complexes with one another: FZD5, IFNA21 [PMID 14734786].
Found in complexes with one another: FZD5, IFNA4 [PMID 14734786].
Found in complexes with one another: FZD5, IFNA5 [PMID 14734786].
Found in complexes with one another: FZD5, IFNA6 [PMID 14734786].
Found in complexes with one another: FZD5, IFNA7 [PMID 14734786].
Found in complexes with one another: FZD5, IFNA8 [PMID 14734786].
Found in complexes with one another: FZD5, IFNB1 [PMID 14734786].
Found in complexes with one another: FZD5, IFNG [PMID 14734786].
Found in complexes with one another: FZD5, IFNW1 [PMID 14734786].
Found in complexes with one another: FZD5, IGF1 [PMID 14734786].
Found in complexes with one another: FZD5, IGF2 [PMID 14734786].
Found in complexes with one another: FZD5, IHH [PMID 14734786].
Found in complexes with one another: FZD5, IL10 [PMID 14734786].
Found in complexes with one another: FZD5, IL11 [PMID 14734786].
Found in complexes with one another: FZD5, IL12A [PMID 14734786].